Organism: Homo sapiens

Steps:

Step 1: 2-oxoglutarate + L-alanine ↔ L-glutamate + pyruvate
Human liver cytosolic alanine aminotransferase was purified to homogeneity, with a specific activity of 120 units/mg. It catalyzes the reversible transamination between alanine and α-ketoglutarate to form pyruvate and glutamate (PMID 1931970).
Recombinant human alanine aminotransferase expressed in Escherichia coli was assayed for alanine transamination activity in soluble fractions of cell lysates (PMID 11863375).
Inputs: ala + 2-oxoglutarate
Outputs: glt + pyruvate
Reversible.
Location: cytosol
Catalyst: ALT1 (GPT) with cofactor pyridoxal-P | ALT2 (GPT2) (EC 2.6.1.2)
Evidence (PubMed): 1931970, 11863375

Participating genes (2): GPT, GPT2

Pathway: alanine degradation III
HumanCyc (Pathway Commons 12) ALANINE-DEG3-PWY

L-alanine is degraded through transamination to pyruvate by alanine aminotransferase. Pyruvate is transported into the mitochondrion where it is oxidatively decarboxylated by the pyruvate dehydrogenase complex to carbon dioxide and acetyl-CoA (as shown in the pathway link). Acetyl-CoA enters the TCA cycle . Biosynthetically, pyruvate is involved in gluconeogenesis (see gluconeogenesis I) and is also a precursor of the pyruvate family of amino acids: alanine, valine, leucine and isoleucine. Alanine aminotransferase is a commonly used diagnostic marker in humans. It is produced mainly in the liver and its presence in serum is an indicator of liver disease (PMID 1992953). The enzyme is present as isozymes in both the cytosol and mitochondrion. Expression of the isozymes varies among tissues and is species-specific (in (PMID 16495081)).
Evidence (PubMed): 15663181, 16495081, 11863375, 7764540